MicroRNA-223 Attenuates Hypoxia-induced Vascular Remodeling by Targeting RhoB/MLC2 in Pulmonary Arterial Smooth Muscle Cells
MicroRNA-223 Attenuates Hypoxia-induced Vascular Remodeling by Targeting RhoB/MLC2 in Pulmonary Arterial Smooth Muscle Cells. Yan Zeng, et al. Sci Rep. 2016;6:24900. PMC4848472, Figure 7

miR-223 attenuates hypoxia-induced smooth muscle cell proliferation, migration and actomyosin reorganization, and the consequent vascular remodeling and pulmonary hypertension by regulating the RhoB/MLC pathway.

Candidate Homo sapiens genes, from OCR of the figure and alias matching: ACTB, ACTA1, ACTC1, ROCK1, ACTG1, ACTA2, RHOB, MLC1, DYM, PAH, ROCK2, ACTG2
